[Thyroglobulin]-L-thyroxine
KEGG compound C16729
Also called: [Thyroglobulin]-3,5,3'5'-tetraiodo-L-thyronine

Properties:
* Formula: C16H10I4N2O4R2

Reactions:
* 2 [Thyroglobulin]-3,5-diiodo-L-tyrosine + Hydrogen peroxide <=> [Thyroglobulin]-L-thyroxine + Thyroglobulin dehydroalanine + 2 H2O (R08523, EC 1.11.1.8)
* [Thyroglobulin]-L-thyroxine <=> Thyroxine (R08525)

Comment:
* Generic compound in reaction hierarchy
* Prohormone of L-Thyroxine

Cross-references:
* PubChem: 96023253
* ChEBI: 80689
